# SPOA0164 - Rhodobacterales

Organism: Rhodobacterales
Source: RegPrecise 3
Regulator type: Transcription factor
Genomes: Silicibacter pomeroyi DSS-3 (5 genes); Oceanicola batsensis HTCC2597 (5 genes)
Most common sites: AGTTACAGT-(18)-ACTGTACCC, GGGTACAGT-(18)-ACTGTAACT, TGGTACAGT-(17)-TCTGTACCT, AGGTACAGA-(17)-ACTGTACCA

Regulated gene orthologs, most conserved first:
- SPOA0164 (Transcriptional regulator, GntR family): 2 of 2 genomes (SPOA0164, OB2597_01522)
- fcbT1 (TRAP-type C4-dicarboxylate transport system, periplasmic component): 2 of 2 genomes (SPOA0162, OB2597_01532)
- fcbT2 (TRAP-type C4-dicarboxylate transport system, small permease component): 2 of 2 genomes (SPOA0161, OB2597_01537)
- fcbT3 (TRAP-type C4-dicarboxylate transport system, large permease component): 2 of 2 genomes (SPOA0160, OB2597_01542)
- mvaA (Hydroxymethylglutaryl-CoA reductase (EC 1.1.1.34)): 1 of 2 genomes (SPOA0163)

Regulator family: GntR/MocR
